Regulatory mechanism of calcium on HIF1A induction
Role of HIF1α Regulatory Factors in Stem Cells. Hyun Jik Lee, et al. Int J Stem Cells. 2019;12(1):8-20. PMC6457711, F2

Regulatory mechanism of calcium on HIF1α induction. Calcium channels regulating intracellular calcium levels induce HIF1α expression by inducing gene transcription, translation, and stabilization. STIM1, MCU, and TRPM2-activated intracellular calcium signaling increase HIF1A mRNA expression. TRPM2 and TRPC1 activate the Akt/mTORC1 pathway, which increases HIF1α translation. TRPM8 and TRPC6 stabilize HIF1α via the calcineurin/RACK pathway and by PHD-mediated prolyl hydroxylation, respectively.

Automatic matches of the figure's words to Homo sapiens gene names (unchecked): STIM1, MCU, TRPM8, TRPM2, TRPC6, TRPC1, MTOR, RACK1
